MNXR169215: reaction in the MetaNetX namespace

Reaction: a fatty acid + long chain 2-acyl-3-O-[alpha-D-galactosyl-(1->6)-beta-D-galactosyl]-sn-glycerol = long chain 1,2-diacyl-3-O-[alpha-D-galactosyl-(1->6)-beta-D-galactosyl]-sn-glycerol + H2O
Not balanced or not checked.
Compounds:
- a fatty acid (MNXM1371144; chebi:28868), CO2*, charge -1, SMILES [*]C(=O)[O-]
- long chain 2-acyl-3-O-[alpha-D-galactosyl-(1->6)-beta-D-galactosyl]-sn-glycerol (MNXM163422; chebi:90469), C16H27O14*, charge 0, SMILES [*]C(=O)O[C@H](CO)CO[C@@H]1O[C@H](CO[C@H]2O[C@H](CO)[C@H](O)[C@H](O)[C@H]2O)[C@H](O)[C@H](O)[C@H]1O
- long chain 1,2-diacyl-3-O-[alpha-D-galactosyl-(1->6)-beta-D-galactosyl]-sn-glycerol (MNXM162681; chebi:90463), C17H26O15*2, charge 0, SMILES [*]C(=O)OC[C@H](CO[C@@H]1O[C@H](CO[C@H]2O[C@H](CO)[C@H](O)[C@H](O)[C@H]2O)[C@H](O)[C@H](O)[C@H]1O)OC([*])=O
- H2O (WATER; mnx:WATER), H2O, charge 0, SMILES [H]O[H]

The same reaction in each source database:
- Rhea 48440: long chain 1,2-diacyl-3-O-[alpha-D-galactosyl-(1->6)-beta-D-galactosyl]-sn-glycerol + H2O = long chain 2-acyl-3-O-[alpha-D-galactosyl-(1->6)-beta-D-galactosyl]-sn-glycerol + a fatty acid + H(+)
